C1x-C1y:*-O1a:C1y+C1z-C1y+C1z
KEGG reaction class RC01993 (atom-type changes at the reaction centre, the different atoms and the matched atoms)

Substrate-product pairs:
* Zeaxanthin / Caloxanthin
* Caloxanthin / Nostoxanthin
* ent-2alpha-Hydroxyisokaurene / ent-2alpha,3alpha-Dihydroxyisokaurene
* 1-Deoxypentalenate / Pentalenate
* ent-Cassa-12,15-dien-2beta-ol / ent-Cassa-12,15-diene-2beta,3beta-diol

Reactions:
* Zeaxanthin <=> Caloxanthin (R07841)
* Caloxanthin <=> Nostoxanthin (R07842)
* 1-Deoxypentalenate + Reduced ferredoxin + Oxygen <=> Pentalenate + Oxidized ferredoxin + H2O (R10158)
* ent-2alpha-Hydroxyisokaurene + Oxygen + [Reduced NADPH---hemoprotein reductase] <=> ent-2alpha,3alpha-Dihydroxyisokaurene + H2O + [Oxidized NADPH---hemoprotein reductase] (R11978)
* ent-Cassa-12,15-dien-2beta-ol + [Reduced NADPH---hemoprotein reductase] + Oxygen <=> ent-Cassa-12,15-diene-2beta,3beta-diol + [Oxidized NADPH---hemoprotein reductase] + H2O (R11985)

Pathways:
* Diterpenoid biosynthesis (rn00904)
* Carotenoid biosynthesis (rn00906)
* Biosynthesis of various antibiotics (rn00998)
* Biosynthesis of secondary metabolites (rn01110)

Orthologs:
* ent-isokaurene hydroxylase [EC:1.14.14.76] (K16083)
* pentalenic acid synthase [EC:1.14.15.11] (K17876)
